# Barbaloin
KEGG compound C10305
Also called: Aloin; Aloin A

## Properties
Formula: C21H22O9
Exact mass: 418.1264
Mol weight: 418.39

## Classification
Lipids > PK  Polyketides > PK13 Aromatic polyketides > PK1304 Anthracenes and phenanthrenes
Phytochemical compounds > Polyketides > Anthraquinones > Anthrone type
Glycosides > C-glycosides
Risk category of Japanese OTC drugs > Third-class OTC drugs > Inorganic and organic chemicals > Aloin
Dietary phytochemicals [br08012.html] > Other phytochemicals

## Cross-references
CAS: 1415-73-2
PubChem: 12491
KNApSAcK: C00002797
NIKKAJI: J34.737J
